# TPP regulon

Organism: Burkholderia xenovorans LB400
Source: RegPrecise 3
Regulator type: RNA regulatory element
Size: 5 genes in 2 operons
Method: comparative genomics reconstruction; positions are relative to the first gene's start codon

Regulated operons:
- thiO-thiS-thiG-thiE. Element: TTCGACGAAACAGGG... at -342 (score 61). Genes: thiO (Bxe_A0383): Glycine oxidase ThiO (EC 1.4.3.19); thiS (Bxe_A0384): Sulfur carrier protein ThiS; thiG (Bxe_A0385): Thiazole biosynthesis protein ThiG; thiE (Bxe_A0386): Thiamin-phosphate pyrophosphorylase (EC 2.5.1.3).
- thiC. Element: TGCTAACGCGGGGGT... at -211 (score 56). Genes: thiC (Bxe_A1449): Thiamin biosynthesis protein ThiC.

Biological process: Thiamine biosynthesis
Effector: Thiamine pyrophosphate
Regulator family: RF00059
Regulog: TPP - Burkholderia
